Caption: Biosynthetic pathway scheme of coniine in poison hemlock based on [,,,,,,,,,,,,,,,]. Hypothetical intermediates and alkaloids are shown in brackets. Abbreviations: AAT l-alanine:5-keto-octanal aminotransferase, CSAM S-Adenosyl-L-methionine:coniine methyltransferase, CR γ-coniceine reductase, CPKS5 Conium polyketide synthase 5.
Paper: The killer of Socrates: Coniine and Related Alkaloids in the Plant Kingdom. Hannu Hotti, et al. Molecules. 2017 Nov;22(11):1962. PMC6150177, F7
Pathway figure: Biosynthetic pathway scheme of coniine in poison hemlock based on [,,,,,,,,,,,,,,,]
